MNXR201436: reaction in the MetaNetX namespace

Reaction: dodecanoyl-CoA + 3-oxosphinganine = N-dodecanoyl-3-oxosphinganine + H(+) + CoA
Mass and charge balanced.
Compounds:
- dodecanoyl-CoA (MNXM1092909; chebi:57375), C33H54N7O17P3S, charge -4, SMILES CCCCCCCCCCCC(=O)SCCNC(=O)CCNC(=O)[C@H](O)C(C)(C)COP(=O)([O-])OP(=O)([O-])OC[C@H]1O[C@@H](N2C=NC3=C2N=CN=C3N)[C@H](O)[C@@H]1OP(=O)([O-])[O-]
- 3-oxosphinganine (MNXM559; chebi:58299), C18H38NO2, charge 1, SMILES CCCCCCCCCCCCCCCC(=O)[C@@H]([NH3+])CO
- N-dodecanoyl-3-oxosphinganine (MNXM1376736; chebi:189537), C30H59NO3, charge 0, SMILES CCCCCCCCCCCCCCCC(=O)[C@H](CO)NC(=O)CCCCCCCCCCC
- H(+) (MNXM1; mnx:PROTON), H, charge 1, SMILES [H+]
- CoA (MNXM727276; chebi:57287), C21H32N7O16P3S, charge -4, SMILES CC(C)(COP(=O)([O-])OP(=O)([O-])OC[C@H]1O[C@@H](N2C=NC3=C2N=CN=C3N)[C@H](O)[C@@H]1OP(=O)([O-])[O-])[C@@H](O)C(=O)NCCC(=O)NCCS

The same reaction in each source database:
- Rhea 70375: 3-oxosphinganine + dodecanoyl-CoA = N-dodecanoyl-3-oxosphinganine + CoA + H(+)
